Organism: Listeria welshimeri serovar 6b (strain ATCC 35897 / DSM 20650 / CCUG 15529 / CIP 8149 / NCTC 11857 / SLCC 5334 / V8)

Member: Acyl carrier protein, gene acpP (lwe1825), UniProt A0AJR1
  Location: Cytoplasm
  Function: Carrier of the growing fatty acid chain in fatty acid biosynthesis.
  Evidence for the pathway: by sequence model
Member: Beta-ketoacyl-[acyl-carrier-protein] synthase III, gene fabH (lwe2219), UniProt A0AKV5, EC 2.3.1.180
  malonyl-[ACP] + acetyl-CoA + H(+) = 3-oxobutanoyl-[ACP] + CO2 + CoA [RHEA:12080]
  Location: Cytoplasm
  Evidence for the pathway: by sequence model

Pathway: fatty acid biosynthesis (lipid metabolism) in Listeria welshimeri serovar 6b (strain ATCC 35897 / DSM 20650 / CCUG 15529 / CIP 8149 / NCTC 11857 / SLCC 5334 / V8).
